Curated chemical-gene interactions, Comparative Toxicogenomics Database
Organism: Homo sapiens

Effects on cell and tissue processes:
- [Air Pollutants affects regulation of metabolic process] which affects the abundance of the compound, in Serum, Feces (PMID 38123012)

Compound: indoleacrylic acid (MeSH C001446)
